A compound

[Properties]
  Formula: C22H29ClO5
  Exact mass: 408.1704
  Mol weight: 408.91

This compound is Beclomethasone.
KEGG compound C06842

[Comment]
  Same as: D07495

[Cross-references]
  CAS: 4419-39-0
  PubChem: 9060
  ChEBI: 3001
  PDB-CCD: GXR[PDBj]
  J-GLOBAL: J8.720C
